Equation: N-acetyl-L-aspartyl-L-glutamate + H2O = N-acetyl-L-aspartate + L-glutamate
Left side:
- N-acetyl-L-aspartyl-L-glutamate [Ac-Asp-Glu(3−)]: CHEBI:76931; formula C11H13N2O8, charge -3; SMILES CC(=O)N[C@@H](CC(=O)[O-])C(=O)N[C@@H](CCC(=O)[O-])C(=O)[O-]
- H2O [water]: CHEBI:15377; formula H2O, charge 0; SMILES O
Right side:
- N-acetyl-L-aspartate [N-acetyl-L-aspartate(2−)]: CHEBI:16953; formula C6H7NO5, charge -2; SMILES CC(=O)N[C@@H](CC(=O)[O-])C(=O)[O-]
- L-glutamate [L-glutamate(1−)]: CHEBI:29985; formula C5H8NO4, charge -1; SMILES [NH3+][C@@H](CCC(=O)[O-])C(=O)[O-]
Reaction SMILES (left to right): CC(=O)N[C@@H](CC(=O)[O-])C(=O)N[C@@H](CCC(=O)[O-])C(=O)[O-].[H]O[H]>>CC(=O)N[C@@H](CC(=O)[O-])C(=O)[O-].[NH3+][C@@H](CCC(=O)[O-])C(=O)[O-]
Status: approved, chemically balanced.

Literature: PMID:16467855, PMID:19301871, PMID:8570628

Enzyme classification: EC 3.4.17.21, glutamate carboxypeptidase II
Cross-references: Reactome R-HSA-5693783.3; KEGG R10687
Rhea entry RHEA:68356.
